L-tryptophan biosynthesis in Antithamnion sp. (Red alga)

Class: Amino-acid biosynthesis

Sub-pathway: L-tryptophan from chorismate
Step 5 of 5: Tryptophan synthase alpha chain, gene trpA, UniProt P31204, EC 4.2.1.20
  (1S,2R)-1-C-(indol-3-yl)glycerol 3-phosphate + L-serine = D-glyceraldehyde 3-phosphate + L-tryptophan + H2O [RHEA:10532]
  Location: Plastid, chloroplast
  Evidence for the pathway: by sequence model
